Organism: Shigella sonnei (strain Ss046)

Sub-pathway: glutathione from L-cysteine and L-glutamate
Step 1 of 2: Glutamate--cysteine ligase, gene gshA (SSON_2832), UniProt Q3YYH0, EC 6.3.2.2
  L-cysteine + L-glutamate + ATP = gamma-L-glutamyl-L-cysteine + ADP + phosphate + H(+) [RHEA:13285]
  Evidence for the pathway: by sequence model

Pathway: glutathione biosynthesis (sulfur metabolism) in Shigella sonnei (strain Ss046).
